Network: TGFBR1-reduced expression to TGF-beta signaling pathway
KEGG network element N00256, Homo sapiens
Type: Variant

Definition:
(TGFBR2+TGFBR1*) // (SMAD2,SMAD3)

Steps:
1. (TGFBR2+TGFBR1*) has lost its interaction with (SMAD2,SMAD3).

Variants:
  7046v1 (TGFBR1*)  TGFBR1 reduced expression

Genes:
  TGFBR2; transforming growth factor beta receptor 2 (GeneID 7048)
  TGFBR1; transforming growth factor beta receptor 1 (GeneID 7046)
  SMAD2; SMAD family member 2 (GeneID 4087)
  SMAD3; SMAD family member 3 (GeneID 4088)

Network maps:
  Gastric cancer (nt06261)
  TGFB signaling (cancer) (nt06218)

Pathways:
  Gastric cancer (hsa05226)

Diseases:
  Gastric cancer (H00018)

References:
  Stock M and Otto F. Gene deregulation in gastric cancer. Gene 360:1-19 (2005) doi:10.1016/j.gene.2005.06.026
